Organism: Saccharomyces cerevisiae S288C
Source: YMDB

Reactions of these enzymes among the pathway's metabolites
1. Thiamine + Adenosine triphosphate => hydron + Adenosine monophosphate + Thiamine pyrophosphate; enzyme: Thiamine pyrophosphokinase (THI80)
2. Adenosine triphosphate + 4-amino-5-hydroxymethyl-2-methylpyrimidine => 4-amino-2-methyl-5-phosphomethylpyrimidine + ADP; enzyme: Hydroxymethylpyrimidine/phosphomethylpyrimidine kinase THI21 (THI21), Hydroxymethylpyrimidine/phosphomethylpyrimidine kinase THI20 (THI20)
3. Adenosine triphosphate + 4-amino-2-methyl-5-phosphomethylpyrimidine => ADP + 4-amino-2-methyl-5-diphosphomethylpyrimidine; enzyme: Hydroxymethylpyrimidine/phosphomethylpyrimidine kinase THI21 (THI21), Hydroxymethylpyrimidine/phosphomethylpyrimidine kinase THI20 (THI20)
4. 5-(2-Hydroxyethyl)-4-methylthiazole + Adenosine triphosphate => 4-methyl-5-(2-phosphonooxyethyl)thiazole + hydron + ADP; enzyme: Thiamine biosynthetic bifunctional enzyme (THI6)
5. 4-amino-2-methyl-5-diphosphomethylpyrimidine + hydron + 4-methyl-5-(2-phosphonooxyethyl)thiazole => Pyrophosphate + Thiamine monophosphate; enzyme: Thiamine biosynthetic bifunctional enzyme (THI6)

Proteins
Cysteine desulfurase, mitochondrial (NFS1, YCL017C, P25374); Thiamine pyrophosphokinase (THI80, YOR143C, P35202); Hydroxymethylpyrimidine/phosphomethylpyrimidine kinase THI21 (THI21, YPL258C, Q08975); Hydroxymethylpyrimidine/phosphomethylpyrimidine kinase THI20 (THI20, YOL055C, Q08224); Thiamine biosynthetic bifunctional enzyme (THI6, YPL214C, P41835)

Metabolites
Glycine; L-Cysteine; 5-Aminoimidazole ribonucleotide; D-Glyceraldehyde 3-phosphate; 4-amino-2-methyl-5-diphosphomethylpyrimidine; 4-amino-5-hydroxymethyl-2-methylpyrimidine; 4-amino-2-methyl-5-phosphomethylpyrimidine; Thiamine monophosphate; Pyruvic acid; Thiamine; 4-Methyl-5-(2-phosphonooxyethyl)thiazole; L-Tyrosine; Thiamine pyrophosphate; 5-Amino-1-(5-phospho-D-ribosyl)imidazole; 5-(2-Hydroxyethyl)-4-methylthiazole; Thiamine(1+) monophosphate; Thiamine triphosphate; Toxopyrimidine; pyruvate

Pathway: Thiamine metabolism